Olfr875 (MGI:MGI:3030709)
Organism: Mus musculus
Type: Gene Ontology causal activity model

Annotated activities:
- Or8b12b acts causally upstream of or within G protein-coupled receptor signaling pathway [PMID 14611657]
- Or8b12b acts causally upstream of or within sensory perception of smell [PMID 14611657]
- Or8b12b has olfactory receptor activity [PMID 14611657]
Other statements:
- Or8b12b (located in membrane) [PMID 14611657]